Pathway figure: Model of the SPS-sensing pathway and the role of Asi1 in maintaining the latency of Stp1 and Stp2
Paper: Asi1 is an inner nuclear membrane protein that restricts promoter access of two latent transcription factors. Mirta Boban, et al. J Cell Biol. 2006 Jun 5;173(5):695-707. PMC2063887, F7
Possible Homo sapiens genes, matched automatically to the figure's text: SULT1A1, SERPINF2, SULT1A2

Caption: Model of the SPS-sensing pathway and the role of Asi1 in maintaining the latency of Stp1 and Stp2. (A) In the absence of inducing amino acids, the SPS sensor (Ssy1–Ptr3–Ssy5) of extracellular amino acids is present in the plasma membrane (PM) in its preactivation conformation (red). The transcription factors Stp1 and Stp2 are synthesized as inactive precursors that localize to the cytosol as a result of the presence of a cytoplasmic retention signal (anchor) that prevents the unprocessed full-length forms to efficiently enter the nucleus. In the absence of Asi1, full-length Stp1 and Stp2 enter the nucleus (dashed arrow) at rates sufficient to derepress amino acid permease (AAP) gene expression. The ability of Asi1 located in the inner nuclear membrane (NM) to prevent transcription is dependent on the nucleoplasmically oriented COOH-terminal RING motif (blue box) and on the presence of the sequences of Stp1 and Stp2 (Region I) in the NH2-terminal regulatory domain (red and white box). Consequently, there are low levels of amino acid permeases in the plasma membrane. (B) In the presence of inducing amino acids, the SPS sensor is activated (green), leading to the endoproteolytic processing of Stp1 and Stp2 (scissors). The shorter activated forms of Stp1 and Stp2 are efficiently targeted to the nucleus (solid arrow), where they bind SPS sensor–regulated promoters (DNA-binding domains; green boxes) and induce their transcription. The increased transcription of amino acid permease genes results in a concomitant increase in amino acid permeases in the plasma membrane, and cells exhibit induced rates of amino uptake.
